MNXR132289: non-specific serine/threonine protein kinase

Reaction: Arg-Pro-Arg-Thr-Ser-Ser-Ala + ATP = Arg-Pro-Arg-Thr-Ser-Ser-phosphate-Ala + ADP
Not balanced or not checked.
EC numbers: 2.7.11.1 (non-specific serine/threonine protein kinase)

The same reaction in each source database:
- SABIO-RK 13738: ATP + Arg-Pro-Arg-Thr-Ser-Ser-Ala = ADP + Arg-Pro-Arg-Thr-Ser-Ser-phosphate-Ala
